Oxaliplatin (JP18/USP/INN)
KEGG drug D01790
Also called: Eloxatin (TN)

Properties:
Formula: Pt. C6H14N2. C2O4
Exact mass: 397.0601
Mol weight: 397.29

Efficacy:
Antineoplastic, Cell growth inhibitor

Diseases:
Colon cancer
Colorectal cancer

Targets:
DNA

Metabolism:
Transporter: SLC22A2, SLC22A1

Class:
Antineoplastic
DG01679  Platinum compound
Transporter substrate
DG02858  SLC22A1 substrate
DG02854  SLC22A2 substrate

Classification:
Anatomical Therapeutic Chemical (ATC) classification > L ANTINEOPLASTIC AND IMMUNOMODULATING AGENTS > L01 ANTINEOPLASTIC AGENTS > L01X OTHER ANTINEOPLASTIC AGENTS > L01XA Platinum compounds > L01XA03 Oxaliplatin
USP drug classification > Antineoplastics > Alkylating Agents > Alkylating Agents, Other > Oxaliplatin
Therapeutic category of drugs in Japan > 4  Agents affecting cellular function > 42  Antineoplastics > 429  Miscellaneous > 4291  Other Antitumors
Drug groups > Antineoplastic > DG01679  Platinum compound
Drug groups > Transporter substrate > DG02858  SLC22A1 substrate
Drug groups > Transporter substrate > DG02854  SLC22A2 substrate
Drugs listed in the Japanese Pharmacopoeia > Chemicals
New drug approvals in the USA [br08319.html] > New molecular entities and new therapeutic biological products
New drug approvals in Japan [br08318.html] > Drugs with new active ingredients
New drug approvals in the USA, Europe and Japan [br08328.html] > Approval dates by FDA, EMA and PMDA
Drug metabolizing enzymes and transporters [br08309.html] > Drug transporters

Comment:
Platinum compound
DNA alkylator
Therapeutic category: 4291
ATC code: L01XA03
Product: D01790<JP/US>

Cross-references:
CAS: 61825-94-3
PubChem: 7848852
LigandBox: D01790
NIKKAJI: J2.108.891I
